NAD(+) biosynthesis in Edwardsiella ictaluri (strain 93-146)

Class: Cofactor biosynthesis

Sub-pathway: nicotinate D-ribonucleotide from nicotinate
Step 1 of 1: Nicotinate phosphoribosyltransferase, gene pncB (NT01EI_1361), UniProt C5BD56, EC 6.3.4.21
  5-phospho-alpha-D-ribose 1-diphosphate + nicotinate + ATP + H2O = nicotinate beta-D-ribonucleotide + ADP + phosphate + diphosphate [RHEA:36163]
  Evidence for the pathway: by sequence model
